Organism: Homo sapiens
Source: CollecTRI
Content: signed transcription factor to target gene interactions collected from curated and text-mined resources

Activated targets (8):
- CDH1 (cadherin 1): NTNU curated, SIGNOR; PMID 21746878
- CDKN2A (cyclin dependent kinase inhibitor 2A): NTNU curated, SIGNOR; PMID 21746878
- CDKN2B (cyclin dependent kinase inhibitor 2B): Pavlidis2021; PMID 21746878
- DRD1 (dopamine receptor D1): GOA, TFactS; PMID 10764806
- EPHA8 (EPH receptor A8): ExTRI, NTNU curated; PMID 17178831
- IL17RB (interleukin 17 receptor B): TRRUST (sign from the factor's usual mode); PMID 25043012
- KRT19 (keratin 19): ExTRI, NTNU curated; PMID 20808819
- PAX6 (paired box 6): GEREDB, Pavlidis2021; PMID 12183364, 20523026

Repressed targets (1):
- TGFBR2 (transforming growth factor beta receptor 2): NTNU curated; PMID 22028617

Transcription factor: MEIS2 (Meis homeobox 2)
